Reaction: inosine (MNXM1103335) + H2O (WATER) = hypoxanthine (MNXM732487) + beta-D-ribopyranose (MNXM732914)
Mass and charge balanced.
Compounds:
- inosine (MNXM1103335; chebi:17596), C10H12N4O5, charge 0, SMILES OC[C@H]1O[C@@H](N2C=NC3=C2N=CN=C3O)[C@H](O)[C@@H]1O
- H2O (WATER; mnx:WATER), H2O, charge 0, SMILES [H]O[H]
- hypoxanthine (MNXM732487; chebi:17368), C5H4N4O, charge 0, SMILES O=C1NC=NC2=C1NC=N2
- beta-D-ribopyranose (MNXM732914; chebi:27476), C5H10O5, charge 0, SMILES O[C@@H]1[C@H](O)[C@H](O)CO[C@H]1O

The same reaction in each source database:
- ModelSEED: H2O + Inosine = HYXN + Ribose

Names: INOSINE-NUCLEOSIDASE-RXN; reac_446

Source identifiers: ModelSEED rxn30713
MetaNetX MNXR179365
